Kinetic measurements of one enzymatic reaction
Anopheles gambiae: enzyme, Tret1 (Q7PIR5). Source: The trehalose transporter 1 gene sequence is conserved in insects and encodes proteins with different kinetic properties involved in trehalose import into peripheral tissues (PMID 20035867).
  - forward direction
Apis mellifera ligustica: enzyme, Tret1 (A9ZSY2). Source: The trehalose transporter 1 gene sequence is conserved in insects and encodes proteins with different kinetic properties involved in trehalose import into peripheral tissues (PMID 20035867).
  - forward direction
Bombyx mori: enzyme, Tret1 (A9ZSY3). Source: The trehalose transporter 1 gene sequence is conserved in insects and encodes proteins with different kinetic properties involved in trehalose import into peripheral tissues (PMID 20035867).
  - forward direction
Drosophila melanogaster: enzyme, Tret1 (A1Z8N1). Source: The trehalose transporter 1 gene sequence is conserved in insects and encodes proteins with different kinetic properties involved in trehalose import into peripheral tissues (PMID 20035867).
  - forward direction

Reaction: alpha,alpha-Trehalose <-> alpha,alpha-Trehalose (SABIO-RK)